Kinetic measurements of one enzymatic reaction
Arabidopsis thaliana: homomethionine N-monooxygenase (EC 1.14.14.42), CYP79F1 (Q949U1). Source: CYP79F1 and CYP79F2 have distinct functions in the biosynthesis of aliphatic glucosinolates in Arabidopsis (PMID 12609033).
  - forward direction; cofactor Heme; recombinant; pH 7.5, 25 °C; Km(Tetrahomomethionine) 0.000194 ± 0.000111 M

Reaction: 2 O2 + Tetrahomomethionine <-> 3 H2O + CO2 + 7-Methylthioheptanaldoxime (SABIO-RK)
MetaNetX Reaction: MNXR172678